biotin-L-lysine-in-BCCP-dimers (cpd37036) in ModelSEED biochemistry

formula C32H54N8O6R4S2, charge 2; SMILES *[NH2+][C@@H](CCCCNC(=O)CCCC[C@@H]1SC[C@@H]2NC(=O)N[C@@H]21)C(*)=O.*[NH2+][C@@H](CCCCNC(=O)CCCC[C@@H]1SC[C@@H]2NC(=O)N[C@@H]21)C(*)=O

Synonyms: a [BCCP dimer]-N6-biotinyl-L-lysine; a [biotin carboxyl-carrier-protein dimer]-N6-biotinyl-L-lysine

MetaCyc biotin-L-lysine-in-BCCP-dimers

Formed in:
- 2 Biotinylated-MadF-Proteins <=> biotin-L-lysine-in-BCCP-dimers (rxn44019)
- Acetyl-CoA + carboxybiotin-L-lysine-in-BCCP-dimers <=> Malonyl-CoA + biotin-L-lysine-in-BCCP-dimers (rxn46671, EC 2.1.3.15)
Consumed in:
- ATP + H2CO3 + biotin-L-lysine-in-BCCP-dimers <=> ADP + Phosphate + H+ (rxn46233, EC 6.3.4.14)